# Ubiquinone-10
KEGG compound C11378
Also called: Ubidecarenone; Coenzyme Q10

Properties:
  Formula: C59H90O4
  Exact mass: 862.6839
  Mol weight: 863.34

Pathways:
  Ferroptosis (map04216)

Classification:
  Compounds with biological roles > Vitamins and cofactors > Cofactors > Coenzymes
  Lipids > PR  Prenol lipids > PR02 Quinones and hydroquinones > PR0201 Ubiquinones

Comment:
  Same as: D01065

Cross-references:
  CAS: 303-98-0
  PubChem: 13552
  ChEBI: 46245
  LIPIDMAPS: LMPR02010001
  KNApSAcK: C00002866
  PDB-CCD: U10[PDBj]
  NIKKAJI: J11.405G
